Relations of Homo sapiens SSR1 in PhosphoSitePlus, through Pathway Commons

SSR1 has its phosphorylation controlled by CDK1 [PMID 18234856, 18491316, 18669648, 18691976, 19369195, 19690332 and 24 more].